A pathway in Homo sapiens.

Interactions:
- Cholesterol is converted to 22R-Hydroxycholesterol (catalysed by CYP11A1; Rhea 34336; EC:1.14.15.6)
- 22R-Hydroxycholesterol is converted to 20R,22R-dihydroxycholesterol (catalysed by CYP11A1; Rhea 34340; EC:1.14.15.6)
- 20R,22R-dihydroxycholesterol is converted to Pregnenolone (catalysed by CYP11A1; Rhea 34344; EC:1.14.15.6)
- Pregnenolone is converted to Pregnenediol
- Pregnenolone is converted to Isoprogesterone (catalysed by (HSD3B2, HSD3B1); Rhea 43925)
- Pregnenolone is converted to 17alpha-hydroxypregnenolone (catalysed by CYP17A1; Rhea 50237; EC 1.14.14.19)
- Isoprogesterone is converted to Progesterone (catalysed by (HSD3B2, HSD3B1); Rhea 43929)
- Progesterone is converted to 5beta-pregnane-3,20-dione (catalysed by AKR1D1; Rhea 46661; EC:1.3.1.3; PMID 21255593)
- Progesterone is converted to 5alpha-pregnane-3,20-dione (catalysed by (SRD5A1, SRD5A2); Rhea 21954; EC: 1.3.1.22)
- Progesterone is converted to 20alpha-Hydroxyprogesterone (catalysed by AKR1C1; Rhea 42114)
- Progesterone is converted to 11-deoxycorticosterone (catalysed by CYP21A2; Rhea 50305; EC:1.14.14.16)
- Progesterone is converted to 17alpha-hydroxyprogesterone (catalysed by CYP17A1; Rhea 46309; EC 1.14.14.19)
- 5beta-pregnane-3,20-dione is converted to 3alpha-hydroxy-5beta-pregnan-20-one (catalysed by AKR1C1; Rhea 69018)
- 3alpha-hydroxy-5beta-pregnan-20-one is converted to Pregnanediol
- Pregnanediol is converted to Pregnanediol-3-glucuronide
- 5alpha-pregnane-3,20-dione is converted to Allopregnanolone (catalysed by AKR1C1; Rhea 41982)
- 11-deoxycorticosterone leads to [Mineralocorticoid biosynthesis]
- 17alpha-hydroxyprogesterone is converted to 11-deoxycortisol (catalysed by CYP21A2; Rhea 50309; EC:1.14.14.16)
- 11-deoxycortisol leads to [Glucocorticoid biosynthesis]
- 17alpha-hydroxypregnenolone is converted to 17alpha-hydroxyprogesterone (catalysed by (HSD3B2, HSD3B1); Rhea 24077; EC:1.1.1.145)
- 17alpha-hydroxypregnenolone is converted to Pregnenetriol

Genes and proteins (9): AKR1D1, CYP11A1, SRD5A1, AKR1C1, SRD5A2, CYP21A2, CYP17A1, HSD3B2, HSD3B1

Metabolites: Isoprogesterone (LIPID MAPS LMST02030299), Pregnenetriol (LIPID MAPS LMST02030263), 20R,22R-dihydroxycholesterol (LIPID MAPS LMST01010200), Pregnenediol (LIPID MAPS LMST02030205), 5beta-pregnane-3,20-dione (LIPID MAPS LMST02030146), 3alpha-hydroxy-5beta-pregnan-20-one (LIPID MAPS LMST02030175), 17alpha-hydroxyprogesterone (LIPID MAPS LMST02030161), 17alpha-hydroxypregnenolone (LIPID MAPS LMST02030089), Pregnanediol (LIPID MAPS LMST02030264), 22R-Hydroxycholesterol (LIPID MAPS LMST01010086), 11-deoxycorticosterone (LIPID MAPS LMST02030087), Allopregnanolone (LIPID MAPS LMST02030130), Cholesterol (LIPID MAPS LMST01010001), 11-deoxycortisol (LIPID MAPS LMST02030086), 20alpha-Hydroxyprogesterone (LIPID MAPS LMST02030169), Pregnanediol-3-glucuronide (LIPID MAPS LMST05010073), Progesterone (LIPID MAPS LMST02030159), Pregnenolone (LIPID MAPS LMST02030088), 5alpha-pregnane-3,20-dione (LIPID MAPS LMST02030170)

Pathway name: Steroid hormone precursor biosynthesis
Organism: Homo sapiens. WikiPathways WP5277.
Classified as: cholesterol metabolic pathway; C21-steroid hormone biosynthetic pathway; steroid hormone biosynthetic pathway; lipid metabolic pathway; steroid biosynthetic pathway; classic metabolic pathway

Biosynthesis of steroid hormone precursors. The enzymes responsible for this process are mainly cytochrome P450 (Cyps), hydroxysteroid dehydrogenases (HSDs), and steroid reductases, converting cholesterol to several classes of steroid hormones such as glucocorticoids, mineralocorticoids, progestins, androgens, and estrogens. these reactions take place in various organs, e.g. adrenal gland, testis, ovary, brain, placenta, and adipose tissue [PMID:16807284].

The pathway knowledge depicted in this model stems from William Griffths.

Metabolic reactions currently without a Rhea ID have been added in bold to the pathway model.

Linked pathways: Glucocorticoid biosynthesis; Mineralocorticoid biosynthesis
References:
- J Thomas Sanderson (2006) The steroid hormone biosynthesis pathway as a target for endocrine-disrupting chemicals Toxicol Sci .. PMID 16807284
- Chen M et al. (2011) Substrate specificity and inhibitor analyses of human steroid 5β-reductase (AKR1D1). Steroids. PMID 21255593
- Schiffer L et al. (2019) Human steroid biosynthesis, metabolism and excretion are differentially reflected by serum and urine steroid metabolomes: A comprehensive review. J Steroid Biochem Mol Biol. PMID 31362062